# EARS2
Type: protein
Organism: Homo sapiens
Identifier: Q5JPH6
Protein name: Nondiscriminating glutamyl-tRNA synthetase EARS2, mitochondrial

Curated causal relations that act on it:
QRICH1 (Transcriptional regulator QRICH1) increases the expression of EARS2 by transcriptional regulation.
  Evidence (PMID 33384352; Homo sapiens): QRICH1 promotes the expression of translation-related genes. our combined ChIP-seq and RNA-seq analyses identified that QRICH1 and ATF4 were enriched at the promoters of these specific tRNA synthetases, and that ER stress positively regulated their transcription (Fig. 4I). Together, these findings suggest that QRICH1 and ATF4 modulate tRNA metabolic processes to promote secreted protein synthesis during ER stress.